Regulated entity: TNIP2
Type: protein
Organism: Homo sapiens
Identifier: Q8NFZ5
Protein name: TNFAIP3-interacting protein 2

Curated causal relations that act on it:
ITCH (E3 ubiquitin-protein ligase Itchy homolog) down-regulates TNIP2 by ubiquitination.
  Evidence (PMID 16469705; Homo sapiens): Here we show that tnfa-mediated jnk activation accelerates turnover of the NF-kappaBinduced antiapoptotic protein c-flip, an inhibitor of caspase-8. This is not due to direct c-flip phosphorylation but depends on jnk-mediated phosphorylation and activationof the e3ubiquitin ligaseitch, which speci?cally Ubiquitinates c-flip and induces its proteasomal degradation.